A human gene variant entry

Variations:
mutations; OmimVar: 606062

Networks:
Chromosome cohesion and segregation (nt06512)

Diseases:
Cornelia de Lange syndrome (H00631)

Name of this variant: SMC3 mutation
KEGG variant 9126v1, Homo sapiens
Type: 
Gene: SMC3  structural maintenance of chromosomes 3

References:
Gil-Rodriguez MC et al. De novo heterozygous mutations in SMC3 cause a range of Cornelia de Lange syndrome-overlapping phenotypes. Hum Mutat 36:454-62 (2015) doi:10.1002/humu.22761
